microRNA: hsa-miR-6511a-5p
Species: Homo sapiens
Database: miRTarBase
Content: experimentally tested microRNA to target interactions; genes are those of the organism named

Weak evidence from HITS-CLIP, PMID 19536157 (2):
DLGAP3, PTDSS2

Weak evidence from HITS-CLIP, PMID 22927820 (3):
SNX27 ZNF674 ZNF716

Weak evidence from HITS-CLIP, PMID 23313552 (36):
- AGXT2 (alanine--glyoxylate aminotransferase 2)
- ATP6V0D2 (ATPase H+ transporting V0 subunit d2)
- ATXN3 (ataxin 3)
- B4GALT7 (beta-1,4-galactosyltransferase 7)
- CCDC80 (coiled-coil domain containing 80)
- CCNB1 (cyclin B1)
- CD300LG (CD300 molecule like family member g)
- CPE (carboxypeptidase E)
- FYTTD1 (forty-two-three domain containing 1)
- GLUL (glutamate-ammonia ligase)
- GNG4 (G protein subunit gamma 4)
- HACD2 (3-hydroxyacyl-CoA dehydratase 2)
- HAUS5 (HAUS augmin like complex subunit 5)
- HJURP (Holliday junction recognition protein)
- HOOK3 (hook microtubule tethering protein 3)
- KIAA1328 (KIAA1328)
- NEK4 (NIMA related kinase 4)
- NIF3L1 (NGG1 interacting factor 3 like 1)
- OR51E2 (olfactory receptor family 51 subfamily E member 2)
- OSBPL2 (oxysterol binding protein like 2)
- PIGR (polymeric immunoglobulin receptor)
- PLCXD1 (phosphatidylinositol specific phospholipase C X domain containing 1)
- PNO1 (partner of NOB1 homolog)
- PPIL4 (peptidylprolyl isomerase like 4)
- PTK6 (protein tyrosine kinase 6)
- QDPR (quinoid dihydropteridine reductase)
- RHOG (ras homolog family member G)
- RPF2 (ribosome production factor 2 homolog)
- SCARF1 (scavenger receptor class F member 1)
- SKIL (SKI like proto-oncogene)
- SLC27A1 (solute carrier family 27 member 1)
- TMEM216 (transmembrane protein 216)
- UQCR11 (ubiquinol-cytochrome c reductase, complex III subunit XI)
- ZNF117 (zinc finger protein 117)
- ZNF749 (zinc finger protein 749)
- ZNF850 (zinc finger protein 850)

Weak evidence from HITS-CLIP, PMID 23706177 (28):
- COX18 (cytochrome c oxidase assembly factor COX18)
- THBS1 (thrombospondin 1)
- SCRG1 (stimulator of chondrogenesis 1)
- HRH4 (histamine receptor H4)
- PLEKHB2 (pleckstrin homology domain containing B2)
- MAPK1IP1L (mitogen-activated protein kinase 1 interacting protein 1 like)
- SCN3B (sodium voltage-gated channel beta subunit 3)
- F2RL2 (coagulation factor II thrombin receptor like 2)
- ZNF383 (zinc finger protein 383)
- CIITA (class II major histocompatibility complex transactivator)
- GNAT1 (G protein subunit alpha transducin 1)
- VHLL (VHL like)
- KATNAL1 (katanin catalytic subunit A1 like 1)
- PCCB (propionyl-CoA carboxylase subunit beta)
- KAT7 (lysine acetyltransferase 7)
- NRXN3 (neurexin 3)
- SMS (spermine synthase)
- DMAC2L (distal membrane arm assembly component 2 like)
- MCUR1 (mitochondrial calcium uniporter regulator 1)
- PRXL2C (peroxiredoxin like 2C)
- PRICKLE1 (prickle planar cell polarity protein 1)
- TFCP2 (transcription factor CP2)
- TRMT9B (tRNA methyltransferase 9B (putative))
- SCAMP4 (secretory carrier membrane protein 4)
- MRPS10 (mitochondrial ribosomal protein S10)
- PRORP (protein only RNase P catalytic subunit)
- IBA57 (iron-sulfur cluster assembly factor IBA57)
- EXOSC2 (exosome component 2)

Weak evidence from HITS-CLIP, PMID 23824327 (27):
DNAH17, IGSF6, BPNT1, AMZ1, MPHOSPH8, KLHL21, PAQR5, TASOR, FRMPD3, IRF2BPL, CRTAP, ZC3H8, SLC35E2A, KLHL26, LINC02907, BSN, HINT1, ZSCAN29, PDE11A, CPM, ELOB, PLAAT3, TMEM105, XRCC3, MLLT6,
KIF1B, HECTD3

Weak evidence from HITS-CLIP, PMID 27418678 (6):
ZNF708 CERS4 RCN2 GABRB1 TESPA1 SHISA2

Weak evidence from PAR-CLIP, PMID 20371350 (8):
CCDC137, EPM2AIP1, GCFC2, LLPH, MB21D2, NDUFA7, PARP2, SCN2B

Weak evidence from PAR-CLIP, PMID 21572407 (15):
- ACOX1 (acyl-CoA oxidase 1)
- ASB16 (ankyrin repeat and SOCS box containing 16)
- ATXN1 (ataxin 1)
- GOLIM4 (golgi integral membrane protein 4)
- GOSR1 (golgi SNAP receptor complex member 1)
- HDGFL2 (HDGF like 2)
- HIF1A (hypoxia inducible factor 1 subunit alpha)
- IGF1R (insulin like growth factor 1 receptor)
- IREB2 (iron responsive element binding protein 2)
- KIAA1958 (KIAA1958)
- ORC4 (origin recognition complex subunit 4)
- SATB2 (SATB homeobox 2)
- TENT4A (terminal nucleotidyltransferase 4A)
- UBXN2A (UBX domain protein 2A)
- XIAP (X-linked inhibitor of apoptosis)

Weak evidence from PAR-CLIP, PMID 22012620 (4):
- ARB2A (ARB2 cotranscriptional regulator A)
- SLC66A2 (solute carrier family 66 member 2)
- TGFBR2 (transforming growth factor beta receptor 2)
- UHMK1 (U2AF homology motif kinase 1)

Weak evidence from PAR-CLIP, PMID 22100165 (4):
- MFSD8 (major facilitator superfamily domain containing 8)
- HSD17B12 (hydroxysteroid 17-beta dehydrogenase 12)
- ZNF431 (zinc finger protein 431)
- TMEM106B (transmembrane protein 106B)

Weak evidence from PAR-CLIP, PMID 22291592 (19):
- AGO1 (argonaute RISC component 1)
- ATP1B4 (ATPase Na+/K+ transporting family member beta 4)
- BAZ2A (bromodomain adjacent to zinc finger domain 2A)
- DPYSL5 (dihydropyrimidinase like 5)
- EBI3 (Epstein-Barr virus induced 3)
- HOXC8 (homeobox C8)
- MAST3 (microtubule associated serine/threonine kinase 3)
- MRPL12 (mitochondrial ribosomal protein L12)
- PNMA8B (PNMA family member 8B)
- RBL1 (RB transcriptional corepressor like 1)
- SHROOM2 (shroom family member 2)
- SLC2A13 (solute carrier family 2 member 13)
- SNX17 (sorting nexin 17)
- TMEM151A (transmembrane protein 151A)
- TNFAIP2 (TNF alpha induced protein 2)
- TRIM73 (tripartite motif containing 73)
- TRIM74 (tripartite motif containing 74)
- VTI1B (vesicle transport through interaction with t-SNAREs 1B)
- ZNF546 (zinc finger protein 546)

Weak evidence from PAR-CLIP, PMID 23446348 (13):
SRM, BMP8A, MAP3K7, ZDHHC18, ATG12, FERMT2, ARHGDIA, CPEB3, SLPI, PDGFRA, YWHAZ, CSDC2, IFNGR1

Weak evidence from PAR-CLIP, PMID 23592263 (135):
ACSBG1, ACTR1A, ADISSP, AKAP5, ANKRD42, APOLD1, AR, ARHGAP1, ARIH2, ARPP19, ASGR2, ATP6V0A2, BPTF, BTG2, C10orf71, C8orf33, CARD8, CCND1, CCSER2, CDC5L, CDCP1, CDKN1B, CLSPN, CNOT4, COMMD5,
CRISPLD2, CRLF3, CTSV, CYP51A1, CYP8B1, DCPS, DDX19A, DHODH, DHX40, DNAL1, DUSP19, ETF1, FADS6, FKBP5, GABRR2, GDE1, GLO1, GSR, GUF1, HAVCR1, HSP90B1, HSPA6, IL17RB, KCTD5, LASP1,
LIPC, LMBR1L, LYRM4, MORN4, MPLKIP, MRPS14, MSANTD3, MTHFD2, NACC2, NARF, NECAB3, NEDD4L, NME1-NME2, NME2, NPY4R, NT5DC3, NUP155, PANK2, PAPOLA, PFAS, PHAX, PHF19, PIM3, PPP1R11, PRICKLE4,
PSD4, PTPRF, RAB5B, RDH13, RNF38, RPS19, SACK1B, SDE2, SERBP1, SGPP2, SIGLEC14, SLC29A1, SLC35F6, SLC37A2, SLFN12L, SMARCD1, SNORC, SNRPD1, SPPL2A, SRRD, STK17B, SURF6, SVOP, TAF8, TFDP2,
TG, TIFA, TIMM8A, TIPIN, TLCD2, TMEM184C, TMEM209, TNFRSF13C, TPM3, TRIM72, TTC39B, UBE2G1, UBTF, UGGT1, USP12P1, XKR4, XPNPEP3, ZBTB7B, ZC3H6, ZFAND4, ZFYVE26, ZNF264, ZNF317, ZNF394, ZNF451,
ZNF490, ZNF527, ZNF573, ZNF589, ZNF639, ZNF669, ZNF689, ZNF69, ZNF70, ZNRF3

Weak evidence from PAR-CLIP, PMID 24398324 (7):
EYA3, FAM91A1, IGSF9, ZNF460, EVI5, CAMSAP2, XBP1P1

Weak evidence from PAR-CLIP, PMID 26701625 (81):
AHDC1, AMMECR1L, APOBEC3C, ARPIN, ATP6V0E1, ATXN1L, C17orf75, CCDC127, CD226, CD3G, CEP170B, CEP20, CHST1, CLDN4, CLEC2D, CNNM3, DCAF11, DCUN1D3, DDR1, ECE1, ELFN2, ESS2, FAHD1, FBXW8, FEM1A,
GCM1, GEN1, HCAR1, IGF2R, INAFM1, MAPKAPK5, MICB, MICOS10-NBL1, MMACHC, MTSS2, MYO18A, MYPN, NACC1, NANP, NBL1, NDRG1, NHERF1, NONO, NUDT8, PCDHB16, PELP1, PKMYT1, PLEKHG5, PLXNB1, POLR2F,
PRAG1, RAB1B, RBPJ, RETREG2, SIAE, SLC5A5, SNAPC3, SPEM1, SUPT7L, SZRD1, TBCCD1, TCTN2, TERF1, TFAP4, TMEM214, TOR1AIP2, TRIM6, TRIM66, TSPAN31, TTC9C, TYRO3, ULK2, WASF2, WDR5B, ZBTB3,
ZCCHC4, ZNF560, ZNF587, ZNF726, ZNF793, ZYG11A

Weak evidence from PAR-CLIP, PMID 27292025 (116):
- ABCF1 (ATP binding cassette subfamily F member 1)
- ABCG8 (ATP binding cassette subfamily G member 8)
- AGAP9 (ArfGAP with GTPase domain, ankyrin repeat and PH domain 9)
- AKR7A2 (aldo-keto reductase family 7 member A2)
- ANKMY1 (ankyrin repeat and MYND domain containing 1)
- ARL5A (ARF like GTPase 5A)
- ATF7IP (activating transcription factor 7 interacting protein)
- ATM (ATM serine/threonine kinase)
- ATP5F1A (ATP synthase F1 subunit alpha)
- BCL10 (BCL10 immune signaling adaptor)
- BKGD (beta-keto-L-gulonate decarboxylase)
- BTLA (B and T lymphocyte associated)
- C1GALT1C1 (C1GALT1 specific chaperone 1)
- C6orf132 (chromosome 6 open reading frame 132)
- CAND1 (cullin associated and neddylation dissociated 1)
- CANX (calnexin)
- CBFA2T2 (CBFA2/RUNX1 partner transcriptional co-repressor 2)
- CDKN1A (cyclin dependent kinase inhibitor 1A)
- CHP1 (calcineurin like EF-hand protein 1)
- COLCA1 (colorectal cancer associated 1)
- CRCP (CGRP receptor component)
- CRK (CRK proto-oncogene, adaptor protein)
- CRPPA (CDP-L-ribitol pyrophosphorylase A)
- DDX19B (DEAD-box helicase 19B)
- DENND6B (DENN domain containing 6B)
- DSN1 (DSN1 component of MIS12 kinetochore complex)
- DTWD2 (DTW motif tRNA-uridine aminocarboxypropyltransferase 2)
- EEF2K (eukaryotic elongation factor 2 kinase)
- FLCN (folliculin)
- FOSL2 (FOS like 2, AP-1 transcription factor subunit)
- FZD4 (frizzled class receptor 4)
- GGCX (gamma-glutamyl carboxylase)
- GINM1 (glycosylated integral membrane protein 1)
- GNAI3 (G protein subunit alpha i3)
- GNPTG (N-acetylglucosamine-1-phosphate transferase subunit gamma)
- GTF3C6 (general transcription factor IIIC subunit 6)
- GXYLT2 (glucoside xylosyltransferase 2)
- HAUS3 (HAUS augmin like complex subunit 3)
- HECW2 (HECT, C2 and WW domain containing E3 ubiquitin protein ligase 2)
- HOXA10 (homeobox A10)
- IER5 (immediate early response 5)
- IRAK2 (interleukin 1 receptor associated kinase 2)
- IRGQ (immunity related GTPase Q)
- KIF3A (kinesin family member 3A)
- KLF2 (KLF transcription factor 2)
- L2HGDH (L-2-hydroxyglutarate dehydrogenase)
- LIPH (lipase H)
- LPAR2 (lysophosphatidic acid receptor 2)
- MAGI3 (membrane associated guanylate kinase, WW and PDZ domain containing 3)
- MED17 (mediator complex subunit 17)
- MMS22L (MMS22 like, DNA repair protein)
- MPZL3 (myelin protein zero like 3)
- MRNIP (MRN complex interacting protein)
- MRRF (mitochondrial ribosome recycling factor)
- MSMO1 (methylsterol monooxygenase 1)
- MTPAP (mitochondrial poly(A) polymerase)
- NCAPG2 (non-SMC condensin II complex subunit G2)
- NKAP (NFKB activating protein)
- NR2F6 (nuclear receptor subfamily 2 group F member 6)
- NUCB1 (nucleobindin 1)
- NUP205 (nucleoporin 205)
- OCIAD2 (OCIA domain containing 2)
- OR2A4 (olfactory receptor family 2 subfamily A member 4)
- PDK1 (pyruvate dehydrogenase kinase 1)
- POLR3K (RNA polymerase III subunit K)
- POU4F1 (POU class 4 homeobox 1)
- PPIL6 (peptidylprolyl isomerase like 6)
- PPM1K (protein phosphatase, Mg2+/Mn2+ dependent 1K)
- PPP1R15A (protein phosphatase 1 regulatory subunit 15A)
- PTCD2 (pentatricopeptide repeat domain 2)
- RAP2B (RAP2B, member of RAS oncogene family)
- RASA4 (RAS p21 protein activator 4)
- RBFOX2 (RNA binding fox-1 homolog 2)
- RDH10 (retinol dehydrogenase 10)
- RESF1 (retroelement silencing factor 1)
- RGS9BP (regulator of G protein signaling 9 binding protein)
- RLIM (ring finger protein, LIM domain interacting)
- RNF125 (ring finger protein 125)
- RPL18A (ribosomal protein L18a)
- RPL24 (ribosomal protein L24)
- RSBN1L (round spermatid basic protein 1 like)
- RTL8C (retrotransposon Gag like 8C)
- SERTAD1 (SERTA domain containing 1)
- SESN1 (sestrin 1)
- SFXN2 (sideroflexin 2)
- SFXN3 (sideroflexin 3)
- SHMT1 (serine hydroxymethyltransferase 1)
- SLC27A4 (solute carrier family 27 member 4)
- SLC30A10 (solute carrier family 30 member 10)
- SNRNP35 (small nuclear ribonucleoprotein U11/U12 subunit 35)
- SP140L (SP140 like nuclear body protein)
- SSR1 (signal sequence receptor subunit 1)
- STEAP2 (STEAP2 metalloreductase)
- SUSD1 (sushi domain containing 1)
- TMED10 (transmembrane p24 trafficking protein 10)
- TMED4 (transmembrane p24 trafficking protein 4)
- TMEM170A (transmembrane protein 170A)
- TMEM33 (transmembrane protein 33)
- TMEM91 (transmembrane protein 91)
- TMPRSS12 (transmembrane serine protease 12)
- TMPRSS4 (transmembrane serine protease 4)
- TMT1A (thiol methyltransferase 1A)
- TRAF1 (TNF receptor associated factor 1)
- TRAPPC2B (trafficking protein particle complex subunit 2B)
- TRIM45 (tripartite motif containing 45)
- TRMO (tRNA methyltransferase O)
- TRPM6 (transient receptor potential cation channel subfamily M member 6)
- TRPV1 (transient receptor potential cation channel subfamily V member 1)
- TTC39C (tetratricopeptide repeat domain 39C)
- VCAM1 (vascular cell adhesion molecule 1)
- WHAMM (WASP homolog associated with actin, golgi membranes and microtubules)
- XTBD1 (XRN2 binding domain containing 1)
- ZNF124 (zinc finger protein 124)
- ZNF619 (zinc finger protein 619)
- ZNF805 (zinc finger protein 805)
- ZSCAN22 (zinc finger and SCAN domain containing 22)
